LRP3 (low density lipoprotein receptor-related protein 3)
Signalling relations curated in SPIKE. Organism: Homo sapiens.

Interacts with: GGA2 (Y2H) [PMID 11390366]; GGA1 (Y2H) [PMID 11390366]